Subunit: ZBTB18
Organism: Homo sapiens

Complexes listed under this subunit:
ZBTB18 x8 [PDB; PDB:8p2p]